Pathway figure: Human Amniotic Fluid Stem Cell-Derived Exosomes as a Novel Cell-Free Therapy for Cutaneous Regeneration
Paper: Human Amniotic Fluid Stem Cell-Derived Exosomes as a Novel Cell-Free Therapy for Cutaneous Regeneration. Yan Zhang, et al. Front Cell Dev Biol. 2021;9:685873. PMC8255501, F9
Automatic matches of the figure's words to Homo sapiens gene names (unchecked): MIR23A, MIR27A, MIR22, MIR21, TGFB1, TGFB2, TGFB3, SMAD1, SMAD4, SMAD5, SMAD6, SMAD7, SMAD9, SMAD2, SMAD3, RPS4X, AGER, CD14, CD163, CD163L1, CD207, CD209, CD36, CD68, CLEC7A, COLEC12, CXCL16, LY75, MARCO, MEGF10, MRC1, MSR1, OLR1, SCARA3, SCARA5, SCARB1, SCARB2, SCARF1, SCARF2, SSC4D, SSC5D, STAB1, STAB2, TGFBR2

Caption: hAFSC-exo improves regeneration and suppresses fibrotic scarring by inhibiting the TGF-β signaling pathway. Let-7-5p, miR-22-3p, miR-27a-3p, miR-21-5p, and miR-23a-3p carried by hAFSC-exo may inhibit myofibroblast formation by down-regulating the expression of TGF-βR1 and TGF-βR2 in the TGF-β signaling pathway.
